MNXR204388: reaction in the MetaNetX namespace

Reaction: Adenosylcobalamin + H(+) + triphosphate = Cob(I)alamin + ATP
Mass and charge balanced.
Compounds:
- Adenosylcobalamin (MNXM1560923; vmhM:adocbl), C72H100CoN18O17P, charge 0, SMILES [CH2][C@H]1O[C@@H](N2C=NC3=C(N)N=CN=C32)[C@H](O)[C@@H]1O.[Co+2].[H]/N=C(\O)C[C@H]1[C@H]2N=C(C(C)=C3N=C(C=C4N=C(C(C)=C5N[C@]2(C)[C@@](C)(C/C(O)=N/[H])[C@@H]5CC/C([O-])=N\[H])[C@@](C)(C/C(O)=N\[H])[C@@H]4CC/C([O-])=N\[H])C(C)(C)[C@@H]3CC/C([O-])=N\[H])[C@]1(C)CCC(O)=NC[C@@H](C)OP(=O)(O)O[C@H]1[C@@H](O)[C@@H]([N+]2=CNC3=C2C=C(C)C(C)=C3)O[C@@H]1CO
- H(+) (MNXM1; mnx:PROTON), H, charge 1, SMILES [H+]
- triphosphate (MNXM332; chebi:18036), O10P3, charge -5, SMILES O=P([O-])([O-])OP(=O)([O-])OP(=O)([O-])[O-]
- Cob(I)alamin (MNXM1582112; vmhM:cbl1), C62H89CoN13O14P, charge 0, SMILES [Co+].[H]/N=C(\O)C[C@H]1[C@H]2N=C(C(C)=C3N=C(C=C4N=C(C(C)=C5N[C@]2(C)[C@@](C)(C/C(O)=N/[H])[C@@H]5CC/C(O)=N\[H])[C@@](C)(C/C(O)=N\[H])[C@@H]4CC/C([O-])=N\[H])C(C)(C)[C@@H]3CC/C([O-])=N\[H])[C@]1(C)CCC(O)=NC[C@@H](C)OP(=O)(O)O[C@H]1[C@@H](O)[C@@H]([N+]2=CNC3=C2C=C(C)C(C)=C3)O[C@@H]1CO
- ATP (MNXM3; chebi:30616), C10H12N5O13P3, charge -4, SMILES NC1=NC=NC2=C1N=CN2[C@@H]1O[C@H](COP(=O)([O-])OP(=O)([O-])OP(=O)([O-])[O-])[C@@H](O)[C@H]1O

The same reaction in each source database:
- VMH CBLAT: h + ATP + Cob(I)alamin => triphosphate(5-) + Adenosylcobalamin
- VMH CBLATm: h + ATP + Cob(I)alamin => Adenosylcobalamin + triphosphate(5-)
